EC 1.1.3.9: galactose oxidase (BRENDA) (part 4 of 5)

Protein in Fusarium subglutinans: A0A0U1YLU5 (A0A0U1YLU5: gene gaoA) [Parikka 2015]; A0A0U1YLU5 [Faria 2019]
Reaction and mechanism in Fusarium subglutinans: D-galactose + O2 = D-galacto-hexodialdose + H2O2 (oxidative and reductive half-reactions in the enzymatic cycle of galactose oxidase during oxidation of the C-6 hydroxyl group of D-galactose to the corresponding aldehyde) [Parikka 2015]
Natural substrates and products in Fusarium subglutinans: D-galactose + O2 -> D-galacto-hexodialdose + H2O2 [Parikka 2015]
Substrates and products in Fusarium subglutinans: 1-methyl-beta-D-galactopyranoside + O2 -> ? + H2O2 (in the oxidation of methyl-beta-D-galactopyranoside, a dimeric product, a water elimination product, and an alpha,beta-unsaturated aldehyde occur among the mix of products. In the case of oxidized beta-galactose, the unsaturated aldehyde likely forms in the reaction) [Parikka 2015]; galactose oxidase catalyzes the oxidation of primary alcohols to corresponding aldehydes with strict regioselectivity, and the selectivity is high for the galactose C-6 primary hydroxyl group. The catalytic reaction of GAO comprises oxidative and reductive half-reactions, using molecular oxygen as an electron acceptor and producing hydrogen peroxide. During these reactions, the enzyme alters between three different forms: an active, inactive, and fully reduced form. In the active form of GAO, the copper atom is at oxidation state +2 and the tyrosine is in a radical form. Reduction of the tyrosine radical generates the inactive form of GAO, which can be rescued by treating the inactive form with mild oxidants, such as, hexacyanoferrate (III), iridium (IV) chloride, molybdic cyanide, sodium periodate, potassium dichromate, or copper sulfate. Peroxidases can also enhance the action of GAO by oxidizing the inactive form to the active radical form. Formation of side products in the GAO-catalyzed oxidation, and oxidation of polysaccharides to aldehydes, overview. Aldehydes produced through GAO oxidation of mono- and oligosaccharides can be further oxidized to corresponding uronic acids. The formation of H2O2 in GAO-catalyzed oxidations has enabled substrate screening using ABTS [2,2'-azinobis(3-ethylbenzthiazolinesulfonic acid)]. In this case, H2O2, produced upon GAO oxidation of galactose or different galactose derivatives, is consumed by horseradish peroxidase during oxidization of ABTS, forming a chromogenic product monitored by spectrophotometric techniques. Product determination and identification by NMR spectroscopy or gas chromatography [Parikka 2015]; alpha-D-melibiose + O2 -> ? + H2O2 [Faria 2019]; D-galactose + O2 -> D-galacto-hexodialdose + H2O2 [Faria 2019]; D-raffinose + O2 -> ? + H2O2 [Faria 2019]; methyl alpha-D-galactopyranoside + O2 -> methyl alpha-D-galacto-hexodialdo-1,5-pyranoside + H2O2 [Faria 2019]; no substrate: D-glucose [Faria 2019]
Cofactors in Fusarium subglutinans: Cys-Tyr cofactor [Parikka 2015]
Metals and ions in Fusarium subglutinans: Cu2+ (a copper metalloenzyme, when fully reduced, the copper atom is at oxidation state +1 and can react with molecular oxygen to generate hydrogen peroxide) [Parikka 2015]; Mg2+ (5 mM, 107% of initial activity) [Faria 2019]
Activators (+) in Fusarium subglutinans: copper sulfate [Parikka 2015]; hexacyanoferrate (III) [Parikka 2015]; iridium (IV) chloride [Parikka 2015]; molybdic cyanide [Parikka 2015]; in the active form of GAO, the copper atom is at oxidation state +2 and the tyrosine is in a radical form. Reduction of the tyrosine radical generates the inactive form of GAO, which can be rescued by treating the inactive form with mild oxidants, such as, hexacyanoferrate (III), iridium (IV) chloride, molybdic cyanide, sodium periodate, potassium dichromate, or copper sulfate. Peroxidases can also enhance the action of GAO by oxidizing the inactive form to the active radical form [Parikka 2015]; potassium dichromate [Parikka 2015]; Sodium periodate [Parikka 2015]; glycerol (25%, 774% of initial activity) [Faria 2019]; Tween 80 (2.5%, 316% of initial activity) [Faria 2019]
Inhibitors (-) in Fusarium subglutinans: H2O2 (high concentrations of hydrogen peroxide inactivate GAO, catalase can be added to the reaction mixture to degrade H2O2 and prolong GAO activity; high concentrations of hydrogen peroxide inactivate GAO, catalase can be added to the reaction mixture to degrade H2O2 and prolong GAO activity) [Parikka 2015]; CTAB (5 mM, 77% of initial activity) [Faria 2019]; EDTA (5 mM, 81% of initial activity) [Faria 2019]; KCl (5 mM, 90% of initial activity) [Faria 2019]; NaCl (5 mM, 90% of initial activity) [Faria 2019]; SDS (5 mM, 4% of initial activity) [Faria 2019]
KM in Fusarium subglutinans: 132.6 mM for D-galactose (pH 7, 30°C) [Faria 2019]
kcat in Fusarium subglutinans: 12243 s-1 for D-galactose (pH 7, 30°C) [Faria 2019]
kcat/KM in Fusarium subglutinans: 92 mM-1 s-1 for D-galactose (pH 7, 30°C) [Faria 2019]
Function in Fusarium subglutinans: evolution (galactose oxidases (GAOs) are classified as members of the auxiliary activity (AA) family AA5. This family includes copper radical oxidases and two subfamilies, AA5 1 and AA5 2, containing presently glyoxal oxidases and GAOs, respectively, which share similar tertiary structures and virtually identical active sites despite different catalytic specificities and low sequence similarity) [Parikka 2015]; three-dimensional structure of GAO: a shallow active site and exposed single copper complex that likely enables access to different galactose containing substrates. As the catalysis involves two electron-transfer reactions, the enzyme carries a second cofactor, which is a tyrosine free radical. This radical is stabilized through a unique thioether bond between tyrosine (Tyr272) and cysteine (Cys228). The Tyr-Cys bridge acts as the ligand to the copper atom forming a stable metalloradical complex. In addition to the copper binding site in the C-terminal catalytic domain (domain 2), GAO harbours a distinct galactose binding domain at the N-terminus of the protein (domain 1) [Parikka 2015]
Localisation in Fusarium subglutinans: extracellular (the enzyme is secreted) [Parikka 2015]; extracellular (protein is secreted, and sequence presents N-terminal secretory and maturation sequences) [Faria 2019]
Post-translational modification in Fusarium subglutinans: no glycoprotein (sequence contains no putative N-glycosylation sites) [Faria 2019]
Variants in Fusarium subglutinans: engineering galactose oxidase for enhanced expression and altered specificity, properties of GAO mutant variants, overview [Parikka 2015]
Subunits in Fusarium subglutinans: monomer (1 * 65000-68000) [Parikka 2015]; x * 77000 and x * 74000, SDS-PAGE, x * 72500, calculated from sequence [Faria 2019]
pH optimum in Fusarium subglutinans: 7 [Faria 2019]
Temperature optimum in Fusarium subglutinans: 30 °C [Faria 2019]
pI in Fusarium subglutinans: 7.6 (calculated from sequence, mature protein) [Faria 2019]
Organic solvents in Fusarium subglutinans: Glycerol (25%, 774% of initial activity) [Faria 2019]
Cloning in Fusarium subglutinans: expression in Escherichia coli [Faria 2019]
Purification in Fusarium subglutinans: recombinant protein [Faria 2019]
Names used in Fusarium subglutinans: GAO [Parikka 2015]; GAOA [Faria 2019]

Protein in Fusarium fujikuroi: studied in [Aisaka 1985, Aisaka 1984, Aisaka 1982, Berkessel 2005]
Reaction and mechanism in Fusarium fujikuroi: D-galactose + O2 = D-galacto-hexodialdose + H2O2 (reaction mechanism, structure-function analysis, two-electron redox reaction involving a Cu(I)/Cu(II) couple and the reversible oxidation of a ligating phenolate, tyrosine residue of the Tyr272-Cys228 conjugate, to a phenoxyl radical, overview) [Berkessel 2005]
Natural substrates and products in Fusarium fujikuroi: D-galactosylpyranoside + O2 -> D-galacto-hexodialdose + H2O2 [Aisaka 1985, Aisaka 1982]; dihydroxyacetone + O2 -> 3-hydroxy-2-oxo-propionaldehyde + H2O2 (most rapidly oxidized by the same mechanism as for D-galactose) [Aisaka 1985, Aisaka 1984]; raffinose + O2 -> ? + H2O2 (more rapidly oxidized than D-galactose) [Aisaka 1985]; stachyose + O2 -> ? + H2O2 (oligosaccharides containing D-galactose at the nonreducing end are oxidized by the same mechanism as D-galactose) [Aisaka 1985]; 2 raffinose + 2 O2 -> 6''-aldehydoraffinose + 6''-carboxyraffinose + H2O2 + H2O [Aisaka 1984]; 2-deoxy-D-galactose + O2 -> 2-deoxy-D-galacto-hexodialdose + H2O2 [Aisaka 1984]; alpha-D-talose + O2 -> alpha-D-talo-hexodialdose + H2O2 [Aisaka 1984]; D-galactosamine + O2 -> ? + H2O2 (low activity) [Aisaka 1984]; D-galactosylpyranoside + O2 -> D-galacto-hexodialdose + H2O2 (two binding sites for D-galactose, highly specific for O2 as electron acceptor) [Aisaka 1984]; melibiose + O2 -> ? + H2O2 [Aisaka 1984]; N-acetyl-D-galactosamine + O2 -> ? + H2O2 [Aisaka 1984]; stachyose + O2 -> ? + H2O2 [Aisaka 1984]
Substrates and products in Fusarium fujikuroi: 1-O-methyl-alpha-D-glucosylpyranoside + O2 -> 1-O-methyl-alpha-D-gluco-hexodialdose + H2O2 [Aisaka 1984]; 1-O-methyl-beta-D-galactosylpyranoside + O2 -> 1-O-methyl-beta-D-galacto-hexodialdose + H2O2 (beta-configuration preferred) [Aisaka 1984]; 1-O-methyl-beta-D-glucosylpyranoside + O2 -> 1-O-methyl-beta-D-gluco-hexodialdose + H2O2 [Aisaka 1984]; benzyl alcohol + O2 -> benzaldehyde + H2O2 [Berkessel 2005]; generation and identification of functional models for GOase based on peptide ligand libraries, combinatorial method, low-molecular-weight model systems for GOase, overview [Berkessel 2005]
Metals and ions in Fusarium fujikuroi: Cu2+ (1 atom copper per mol enzyme) [Aisaka 1982]; Fe (1 atom iron per mol enzyme) [Aisaka 1982]; Cu2+ (required) [Berkessel 2005]
Activators (+) in Fusarium fujikuroi: substrate itself acts as a modifier, substrate activation [Aisaka 1984]
Inhibitors (-) in Fusarium fujikuroi: D-galactono-1,4-lactone (23.7% inhibition at 0.25 mM) [Aisaka 1984]; D-galacturonic acid (66.8% inhibition at 0.25 mM) [Aisaka 1984]; 2,4,6-Trinitrobenzenesulfonic acid (53% inhibition at 1 mM) [Aisaka 1982]; 2-mercaptoethanol (43% inhibition at 1 mM) [Aisaka 1982]; AgNO3 (complete inhibition at 0.1 mM) [Aisaka 1982]; diethyldithiocarbamate (61% inhibition at 0.01 mM) [Aisaka 1982]; dithiothreitol (40% inhibition at 1 mM) [Aisaka 1982]; GSH (complete inhibition at 10 mM) [Aisaka 1982]; H2O2 (complete inhibition at 10 mM) [Aisaka 1982]; iodoacetamide (35% inhibition at 0.1 mM) [Aisaka 1982]; L-ascorbic acid (58% inhibition at 0.1 mM) [Aisaka 1982]; N-bromosuccinimide (complete inhibition at 1 mM) [Aisaka 1982]; NaN3 (68% inhibition at 0.1 mM) [Aisaka 1982]; NH2OH (complete inhibition at 0.1 mM) [Aisaka 1982]; o-phenanthroline (18.6% inhibition at 1 mM) [Aisaka 1982]; p-chloromercuribenzoate (22% inhibition at 0.1 mM) [Aisaka 1982]; Sodium dithionite (73% inhibition at 0.1 mM) [Aisaka 1982]
Specific activity in Fusarium fujikuroi: 3.3 µmol/min/mg [Aisaka 1985, Aisaka 1984]; 3.32 µmol/min/mg [Aisaka 1982]
Localisation in Fusarium fujikuroi: extracellular [Aisaka 1985, Aisaka 1984, Aisaka 1982]
Source tissue in Fusarium fujikuroi: cell culture [Aisaka 1985, Aisaka 1984, Aisaka 1982]
Molecular weight in Fusarium fujikuroi: 90000 Da (gel filtration) [Aisaka 1982]
Purification in Fusarium fujikuroi: to homogeneity, chromatography techniques [Aisaka 1982]
Names used in Fusarium fujikuroi: GOase [Berkessel 2005]

Protein in Arabidopsis thaliana: RUBY (Q93Z02) [Sola 2019]; At5g19580 (F4K172), GLOX1 (Q9FYG4), At1g75620 (Q9LR03), At3g53950 (Q9M332), At1g14430 (Q9M9S1), At3g57620 (Q9SVX6) (At5g19580 (F4K172): isoform GLOX6, cf. EC 1.2.3.1; GLOX1 (Q9FYG4): isoform GLOX1, cf. EC 1.2.3.1; At1g75620 (Q9LR03): isoform GLOX3, cf. EC 1.2.3.1; At3g53950 (Q9M332): isoform GLOX2, cf. EC 1.2.3.1; At1g14430 (Q9M9S1): isoform GLOX5, cf. EC 1.2.3.1; At3g57620 (Q9SVX6): isoform GLOX4, cf. EC 1.2.3.1) [Sola 2021]
Function in Arabidopsis thaliana: physiological function (RUBY is required for the Gal oxidase activity of intact seeds, the oxidation of Gal in side-chains of rhamnogalacturonan-I present in mucilage-modified2 mucilage, but not in wild-type mucilage, the retention of branched rhamnogalacturonan-I in the seed following extrusion, and the enhancement of cell-to-cell adhesion in the seed coat epidermis) [Sola 2019]
Localisation in Arabidopsis thaliana: apoplast (enzyme is secreted to the apoplast late in the differentiation of seed coat epidermal cells) [Sola 2019]; apoplast [Sola 2021]; cytoplasm [Sola 2021]
Source tissue in Arabidopsis thaliana: epidermis (seed coat epidermis) [Sola 2019]; seed (seed coat epidermis) [Sola 2019]; anther [Sola 2021]; anther (developing anther) [Sola 2021]; anther (expression is strongest in late stages of anther development) [Sola 2021]; cauline leaf [Sola 2021]; inflorescence [Sola 2021]; leaf [Sola 2021]; parenchyma [Sola 2021]; phloem [Sola 2021]; pollen [Sola 2021]; root [Sola 2021]; silique [Sola 2021]; silique (developing silique) [Sola 2021]; silique (funiculus and septum) [Sola 2021]; stem [Sola 2021]
pI in Arabidopsis thaliana: 5.3 (calculated from sequence) [Sola 2021]; 6.2 (calculated from sequence) [Sola 2021]; 7.4 (calculated from sequence) [Sola 2021]; 8.9 (calculated from sequence) [Sola 2021]; 9.3 (calculated from sequence) [Sola 2021]; 9.9 (calculated from sequence) [Sola 2021]
Names used in Arabidopsis thaliana: At1g19900 [Sola 2019]; RUBY [Sola 2019]; RUBY PARTICLES IN MUCILAGE [Sola 2019]; At1g14430 [Sola 2021]; At1g67290 [Sola 2021]; At1g75620 [Sola 2021]; At3g53950 [Sola 2021]; At3g57620 [Sola 2021]; At5g19580 [Sola 2021]; F5K20_250 [Sola 2021]; GLOX1 [Sola 2021]; Glox2 [Sola 2021]; Glox3 [Sola 2021]; GLOX4 [Sola 2021]; GLOX5 [Sola 2021]; GLOX6 [Sola 2021]

Protein in Fusarium acuminatum: studied in [Alberton 2007, Parikka 2015]
Reaction and mechanism in Fusarium acuminatum: D-galactose + O2 = D-galacto-hexodialdose + H2O2 (oxidative and reductive half-reactions in the enzymatic cycle of galactose oxidase during oxidation of the C-6 hydroxyl group of D-galactose to the corresponding aldehyde) [Parikka 2015]
Natural substrates and products in Fusarium acuminatum: D-galactose + O2 -> D-galacto-hexodialdose + H2O2 [Parikka 2015]
Substrates and products in Fusarium acuminatum: 1-O-methyl-D-galactopyranoside + O2 -> ? (112% of the activity with D-galactose) [Alberton 2007]; D-galactose + O2 -> D-galacto-hexodialdose + H2O2 [Alberton 2007]; dihydroxyacetone + O2 -> 3-hydroxy-2-oxo-propionaldehyde + H2O2 (150% of the activity with D-galactose) [Alberton 2007]; lactose + O2 -> ? (4% of the activity with D-galactose) [Alberton 2007]; melibiose + O2 -> ? (103% of the activity with D-galactose) [Alberton 2007]; raffinose + O2 -> ? (134% of the activity with D-galactose) [Alberton 2007]; 1-methyl-beta-D-galactopyranoside + O2 -> ? + H2O2 (in the oxidation of methyl-beta-D-galactopyranoside, a dimeric product, a water elimination product, and an alpha,beta-unsaturated aldehyde occur among the mix of products. In the case of oxidized beta-galactose, the unsaturated aldehyde likely forms in the reaction) [Parikka 2015]; galactose oxidase catalyzes the oxidation of primary alcohols to corresponding aldehydes with strict regioselectivity, and the selectivity is high for the galactose C-6 primary hydroxyl group. The catalytic reaction of GAO comprises oxidative and reductive half-reactions, using molecular oxygen as an electron acceptor and producing hydrogen peroxide. During these reactions, the enzyme alters between three different forms: an active, inactive, and fully reduced form. In the active form of GAO, the copper atom is at oxidation state +2 and the tyrosine is in a radical form. Reduction of the tyrosine radical generates the inactive form of GAO, which can be rescued by treating the inactive form with mild oxidants, such as, hexacyanoferrate (III), iridium (IV) chloride, molybdic cyanide, sodium periodate, potassium dichromate, or copper sulfate. Peroxidases can also enhance the action of GAO by oxidizing the inactive form to the active radical form. Formation of side products in the GAO-catalyzed oxidation, and oxidation of polysaccharides to aldehydes, overview. Aldehydes produced through GAO oxidation of mono- and oligosaccharides can be further oxidized to corresponding uronic acids. The formation of H2O2 in GAO-catalyzed oxidations has enabled substrate screening using ABTS [2,2'-azinobis(3-ethylbenzthiazolinesulfonic acid)]. In this case, H2O2, produced upon GAO oxidation of galactose or different galactose derivatives, is consumed by horseradish peroxidase during oxidization of ABTS, forming a chromogenic product monitored by spectrophotometric techniques. Product determination and identification by NMR spectroscopy or gas chromatography [Parikka 2015]
Cofactors in Fusarium acuminatum: Cys-Tyr cofactor [Parikka 2015]
Metals and ions in Fusarium acuminatum: Cu2+ (a copper metalloenzyme, when fully reduced, the copper atom is at oxidation state +1 and can react with molecular oxygen to generate hydrogen peroxide) [Parikka 2015]
Activators (+) in Fusarium acuminatum: copper sulfate [Parikka 2015]; hexacyanoferrate (III) [Parikka 2015]; iridium (IV) chloride [Parikka 2015]; molybdic cyanide [Parikka 2015]; in the active form of GAO, the copper atom is at oxidation state +2 and the tyrosine is in a radical form. Reduction of the tyrosine radical generates the inactive form of GAO, which can be rescued by treating the inactive form with mild oxidants, such as, hexacyanoferrate (III), iridium (IV) chloride, molybdic cyanide, sodium periodate, potassium dichromate, or copper sulfate. Peroxidases can also enhance the action of GAO by oxidizing the inactive form to the active radical form [Parikka 2015]; potassium dichromate [Parikka 2015]; Sodium periodate [Parikka 2015]
Inhibitors (-) in Fusarium acuminatum: no inhibition: EDTA, Tween 80, NH4+, Na+, Mg2+, K+, and glycerol [Alberton 2007]; SDS [Alberton 2007]; H2O2 (high concentrations of hydrogen peroxide inactivate GAO, catalase can be added to the reaction mixture to degrade H2O2 and prolong GAO activity) [Parikka 2015]
KM in Fusarium acuminatum: 16.2 mM for D-galactose [Alberton 2007]
Function in Fusarium acuminatum: evolution (galactose oxidases (GAOs) are classified as members of the auxiliary activity (AA) family AA5. This family includes copper radical oxidases and two subfamilies, AA5 1 and AA5 2, containing presently glyoxal oxidases and GAOs, respectively, which share similar tertiary structures and virtually identical active sites despite different catalytic specificities and low sequence similarity) [Parikka 2015]; three-dimensional structure of GAO: a shallow active site and exposed single copper complex that likely enables access to different galactose containing substrates. As the catalysis involves two electron-transfer reactions, the enzyme carries a second cofactor, which is a tyrosine free radical. This radical is stabilized through a unique thioether bond between tyrosine (Tyr272) and cysteine (Cys228). The Tyr-Cys bridge acts as the ligand to the copper atom forming a stable metalloradical complex. In addition to the copper binding site in the C-terminal catalytic domain (domain 2), GAO harbours a distinct galactose binding domain at the N-terminus of the protein (domain 1) [Parikka 2015]
Localisation in Fusarium acuminatum: extracellular [Alberton 2007]; extracellular (the enzyme is secreted) [Parikka 2015]
Source tissue in Fusarium acuminatum: culture condition (maximum galactose oxidase production (approximately 4.0 U/ml) is obtained when fermentation is carried out at 25°C, with orbital shaking (100 rpm) and an initial medium of pH 7.0, for 96 h, using a 2% (v/v) inoculum made from a homogenized four-day-old liquid culture, in the presence of copper, manganese, and magnesium) [Alberton 2007]
Variants in Fusarium acuminatum: engineering galactose oxidase for enhanced expression and altered specificity, properties of GAO mutant variants, overview [Parikka 2015]
Subunits in Fusarium acuminatum: x * 66000, SDS-PAGE [Alberton 2007]; monomer (1 * 65000-68000) [Parikka 2015]
Molecular weight in Fusarium acuminatum: 66000 Da (x * 66000, SDS-PAGE) [Alberton 2007]
pH optimum in Fusarium acuminatum: 8 [Alberton 2007]
pH range in Fusarium acuminatum: 6-9 (pH 6.0: about 40% of maximal activity, pH 9.0: about 65% of maximal activity) [Alberton 2007]
Temperature optimum in Fusarium acuminatum: 30 °C [Alberton 2007]
Temperature range in Fusarium acuminatum: 20-50 °C (20°C: about 90% of maximal activity, 50°C: about 60% of maximal activity) [Alberton 2007]
Thermal stability in Fusarium acuminatum: 60 °C (10 min, stable) [Alberton 2007]; 65 °C (10 min, about 40% loss of activity) [Alberton 2007]; 70 °C (10 min, complete inactivation) [Alberton 2007]
Names used in Fusarium acuminatum: GAO [Parikka 2015]

Protein in Paenibacillus sp. AIU 311: studied in [Isobe 2007]
Substrates and products in Paenibacillus sp. AIU 311: glyceraldehyde + O2 -> ? + H2O2 (70% of the activity with glycolaldehyde) [Isobe 2007]; glycolaldehyde + O2 -> glyoxal + H2O2 [Isobe 2007]; no activity with methanol, ethanol, 1-propanol, 1-butanol, 2-propanol, 2-butanol, 2-methoxyethanol, 1,2-propanediol, 1,3-propanediol, glycerol, glyoxylic acid, D-arabinose, D-ribose, D-lyxose, isobutyraldehyde, valeraldehyde, methylglyoxal, benzaldehyde [Isobe 2007]
Metals and ions in Paenibacillus sp. AIU 311: Mn2+ (1 mM, 1.6fold activation) [Isobe 2007]
Inhibitors (-) in Paenibacillus sp. AIU 311: 2,2'-dipyridyl (1 mM, 67% inhibition) [Isobe 2007]; 8-hydroxyquinoline (1 mM, 50% inhibition) [Isobe 2007]; Co2+ (1 mM, 50% inhibition) [Isobe 2007]; EDTA (1 mM, 34% inhibition) [Isobe 2007]; Fe2+ (1 mM, 17% inhibition) [Isobe 2007]; hydrazine (1 mM, 41% inhibition) [Isobe 2007]; hydroxylamine (1 mM, 31% inhibition) [Isobe 2007]; Mg2+ (1 mM, 50% inhibition) [Isobe 2007]; Monoiodoacetic acid (1 mM, 40% inhibition) [Isobe 2007]; Ni2+ (1 mM, 50% inhibition) [Isobe 2007]; o-phenanthroline (1 mM, 19% inhibition) [Isobe 2007]; phenylhydrazine (1 mM, 91% inhibition) [Isobe 2007]; Semicarbazide (1 mM, 44% inhibition) [Isobe 2007]; Zn2+ (1 mM, 33% inhibition) [Isobe 2007]
KM in Paenibacillus sp. AIU 311: 7.5 mM for glyceraldehyde [Isobe 2007]; 13.2 mM for glycolaldehyde [Isobe 2007]
Specific activity in Paenibacillus sp. AIU 311: 0.807 µmol/min/mg [Isobe 2007]
Subunits in Paenibacillus sp. AIU 311: dimer (2 * 24000, SDS-PAGE) [Isobe 2007]
Molecular weight in Paenibacillus sp. AIU 311: 24000 Da (2 * 24000, SDS-PAGE) [Isobe 2007]; 49000 Da (gel filtration) [Isobe 2007]
pH optimum in Paenibacillus sp. AIU 311: 6.5 (oxidation of glycolaldehyde) [Isobe 2007]
pH range in Paenibacillus sp. AIU 311: 6-7 (pH 6: about 80% of maximal activity, pH 7: about 25% loss of activity, oxidation of glycolaldehyde) [Isobe 2007]
Temperature optimum in Paenibacillus sp. AIU 311: 50 °C (oxidation of glycolaldehyde) [Isobe 2007]
Temperature range in Paenibacillus sp. AIU 311: 40-60 °C (40°C: about 65% of maximal activity, 60°C: about 80% of maximal activity, oxidation of glycolaldehyde) [Isobe 2007]
pI in Paenibacillus sp. AIU 311: 3.2 (isoelectric focusing, pH-range: 3.5-10) [Isobe 2007]
pH stability in Paenibacillus sp. AIU 311: 5 (40°C, 60 min, stable) [Isobe 2007]; 6 (40°C, 60 min, about 5% loss of activity) [Isobe 2007]; 7 (40°C, 60 min, about 10% of maximal activity) [Isobe 2007]; 8 (40°C, 60 min, about 20% of maximal activity) [Isobe 2007]
Thermal stability in Paenibacillus sp. AIU 311: 30 °C (pH 6.5, 60 min, stable) [Isobe 2007]; 40 °C (pH 6.5, 60 min, about 10% loss of activity) [Isobe 2007]; 50 °C (pH 6.5, 60 min, about 20% loss of activity) [Isobe 2007]; 60 °C (pH 6.5, 60 min, about 30% loss of activity) [Isobe 2007]; 70 °C (pH 6.5, 60 min, about 40% loss of activity) [Isobe 2007]

Protein in Fusarium oxysporum: V5NQ89 [Paukner 2014]
Natural substrates and products in Fusarium oxysporum: D-galactose + O2 -> D-galacto-hexodialdose + H2O2 [Paukner 2014]
Substrates and products in Fusarium oxysporum: 1-methyl-beta-D-galactopyranoside + O2 -> ? + H2O2 (best substrate) [Paukner 2014]; GalOx catalyzes the oxidation of primary alcohols (e.g. the hydroxyl group at the C6 position in D-galactose) to aldehydes, accompanied by the reduction of molecular oxygen to hydrogen peroxide, and shows a broad substrate tolerance, yet strict stereospecificity, for various alcohol substrates. Because of the high sensitivity of GalOx to the stereo configuration of the C4 hydroxyl group D-glucose is not a substrate for the enzyme [Paukner 2014]
Cofactors in Fusarium oxysporum: Cys-Tyr cofactor (the enzyme contains a unique metalloradical complex consisting of a copper atom and a tyrosine residue covalently attached to the sulfur of a cysteine. The Tyr-Cys crosslink is essential for the catalytic activity of GalOx. The formation of the TyrN-Cys redox cofactor in GalOx is a self-processing reaction requiring only the apoprotein, copper, and dioxygen; no other proteins or enzymes are required for the processing and assembly of the catalytically active enzyme) [Paukner 2014]
Metals and ions in Fusarium oxysporum: Cu2+ (the enzyme contains a unique metalloradical complex consisting of a copper atom and a tyrosine residue covalently attached to the sulfur of a cysteine) [Paukner 2014]; GalOx is unusual among metalloenzymes in catalyzing a two-electron redox chemistry at a mononuclear metal ion active site [Paukner 2014]
KM in Fusarium oxysporum: 47 mM for D-galactose (pH 7.0, 40°C) [Paukner 2014]
kcat/KM in Fusarium oxysporum: 2.2 mM-1 s-1 for 1-methyl-beta-D-galactopyranoside (pH 7.0, 40°C) [Paukner 2014]
Specific activity in Fusarium oxysporum: 61 µmol/min/mg (purified recombinant His-tagged full-length enzyme, expressed from Pichia pastoris using the alpha-factor signal of Saccharomyces cerevisiae, pH 7.0, 40°C) [Paukner 2014]; 63.2 µmol/min/mg (purified recombinant His-tagged full-length enzyme, expressed from Pichia pastoris, pH 7.0, 40°C) [Paukner 2014]; 65.4 µmol/min/mg (purified recombinant His-tagged enzyme, expressed from Escherichia coli, pH 7.0, 40°C) [Paukner 2014]
Function in Fusarium oxysporum: evolution (galactose oxidase is a member of the radical copper oxidase family and is classified as a member of the carbohydrate active-enzyme family AA5, subfamiliy 2) [Paukner 2014]; GalOx is unusual among metalloenzymes in catalyzing a two-electron redox chemistry at a mononuclear metal ion active site [Paukner 2014]
Localisation in Fusarium oxysporum: extracellular [Paukner 2014]
Subunits in Fusarium oxysporum: monomer (1 * 72000, recombinant His-tagged enzyme, SDS-PAGE, structure analysis, overview) [Paukner 2014]; trypsin digestion and peptide mapping, mass spectrometric analysis [Paukner 2014]
pH optimum in Fusarium oxysporum: 7 [Paukner 2014]
pH range in Fusarium oxysporum: 6-9 (more than 80% of the maximum activity between pH 6.0 and 9.0, maximum activity occurs at pH 7.0 (phosphate buffer) and 8.0 (Tris buffer), respectively. At pH values below pH 5.0 the enzyme loses its activity) [Paukner 2014]
Temperature optimum in Fusarium oxysporum: 40 °C [Paukner 2014]
Thermal stability in Fusarium oxysporum: the thermostability of GalOx from Fusarium oxysporum expressed in Escherichia coli is significantly lower than the thermostability of enzymes from other Fusarium strains [Paukner 2014]; 30 °C (purified recombinant enzyme, pH 7.0, completely stable for at least 24 h) [Paukner 2014]; 40 °C (purified recombinant enzyme, pH 7.0, loss of 80% activity after 24 h) [Paukner 2014]; 50 °C (purified recombinant enzyme, pH 7.0, inactivation within 2 h) [Paukner 2014]
Cloning in Fusarium oxysporum: gene GAOA, sequence comparison to the Fusarium graminearum enzyne, sucessful recombinant expression of C-terminally His-tagged enzyme in Escherichia coli even without codon optimization or further amino acid substitutions. The C-terminal His-tag added to recombinant GalOx from Fusarium oxysporum does not interfere with the catalytic activity. Sucessful recombinant expression of C-terminally His-tagged full-length enzyme and enzyme with the alpha-factor signal sequence of Saccharomyces cerevisiae in Pichia pastoris [Paukner 2014]
Purification in Fusarium oxysporum: recombinant C-terminally His-tagged enzyme 28fold from Escherichia coli, recombinant C-terminally His-tagged full-length enzyme (including the native prepro signal sequence) 6fold from Pichia, and recombinant C-terminally His-tagged enzyme with alpha-factor signal sequence 22fold from Pichia pastoris [Paukner 2014]
Names used in Fusarium oxysporum: galactose 6-oxidase [Paukner 2014]; GalOx [Paukner 2014]

Protein in Fusarium sambucinum: A0A089QAB6 (i.e. Gibberella pulicaris) [Paukner 2015]
Natural substrates and products in Fusarium sambucinum: D-galactose + O2 -> D-galacto-hexodialdose + H2O2 [Paukner 2015]
Substrates and products in Fusarium sambucinum: 1-methyl-beta-D-galactopyranoside + O2 -> ? + H2O2 (high activity) [Paukner 2015]; lactose + O2 -> ? + H2O2 [Paukner 2015]; melibiose + O2 -> ? + H2O2 (high catalytic efficiency) [Paukner 2015]; standard ABTS assay. The enzyme is highly specific for molecular oxygen as an electron acceptor, and shows no appreciable activity with a range of alternative acceptors investigated, no activity with ABTS cation radical, ferrocenium ion, 1,4-benzoquinone, 2,6-dichloro-indophenol (DCIP), ferricyanide, guaiacol radical, 2,6-dimethoxyphenol radical, caffeic acid radical, p-coumaric acid radical, ferulic acid radical, sinapic acid radical, thioflavin T, 2-(4'-methylaminophenyl)benzothiazole and 1,10-diethyl-2,20-carbocyanine iodide [Paukner 2015]; raffinose + O2 -> 6''-aldehydoraffinose + 6''-carboxyraffinose + H2O2 + H2O [Paukner 2015]
Metals and ions in Fusarium sambucinum: no or poor effects by Mg2+, K+, Na+, NH4+, Mn2+, and NaF [Paukner 2015]
Activators (+) in Fusarium sambucinum: Tween 80 (slight activation) [Paukner 2015]
Inhibitors (-) in Fusarium sambucinum: EDTA (56% inhibition) [Paukner 2015]; KCN (complete inhibition) [Paukner 2015]; NaN3 (complete inhibition) [Paukner 2015]
kcat/KM in Fusarium sambucinum: 2700 mM-1 s-1 for melibiose (recombinant His-tagged enzyme, pH 7.0, 30°C) [Paukner 2015]
Specific activity in Fusarium sambucinum: 159 µmol/min/mg (purified recombinant His-tagged enzyme, substrate D-galactose, pH 7.0, 30°C) [Paukner 2015]; 226 µmol/min/mg (purified recombinant His-tagged enzyme, substrate 1-methyl-beta-D-galactopyranoside, pH 7.0, 30°C) [Paukner 2015]
Function in Fusarium sambucinum: three-dimensional structure modeling based on the structure of GalOx from Fusarium graminearum [Paukner 2015]
Subunits in Fusarium sambucinum: x * 68500, recombinant His6-tagged enzyme, SDS-PAGE [Paukner 2015]; three-dimensional structure modeling based on the structure of GalOx from Fusarium graminearum [Paukner 2015]
pH optimum in Fusarium sambucinum: 6-7.5 (recombinant His-tagged enzyme) [Paukner 2015]
pH range in Fusarium sambucinum: 5.5-9 (activity range, more than 95% activity in the range of pH 6.0-7.5, profile overview. Inactive at pH 5.0 and below) [Paukner 2015]
Temperature optimum in Fusarium sambucinum: 35 °C (recombinant His-tagged enzyme) [Paukner 2015]
Thermal stability in Fusarium sambucinum: 40-60 °C (the purified recombinant His-tagged enzyme shows half-lifes of 11.2 min, 5.3 min, and 2.7 min for incubation at 40°C, 50°C, and 60°C, respectively) [Paukner 2015]
Cloning in Fusarium sambucinum: gene gaoA, DNA and amino acid sequence determination and analysis, recombinant expression of C-terminally His6-tagged enzyme in Escherichia coli strain BL21(DE3) [Paukner 2015]
Purification in Fusarium sambucinum: recombinant C-terminally His6-tagged enzyme 204fold from Escherichia coli strain BL21(DE3) by nickel affinity chromatography [Paukner 2015]
Names used in Fusarium sambucinum: GalOx [Paukner 2015]

References:
[Aisaka 1985] Aisaka, K.; Uwajima, T.; Terada, O. Catalytic properties of Gibberella galactose oxidase (1985), Agric. Biol. Chem., 49, 1201-1202.
[Aisaka 1984] Aisaka, K.; Uwajima, T.; Terada, O. Kinetic properties of galactose oxidase from Gibberella fujikuroi (1984), Agric. Biol. Chem., 48, 1425-1431.
[Aisaka 1982] Aisaka, K.; Terada, O. Purification and properties of galactose oxidase from Gibberella fujikuroi (1982), Agric. Biol. Chem., 46, 1191-1197.
[Berkessel 2005] Berkessel, A.; Dousset, M.; Bulat, S.; Glaubitz, K. Combinatorial approaches to functional models for galactose oxidase (2005), J. Biol. Chem., 386, 1035-1041.
[Alberton 2007] Alberton, D.; Silva de Oliveira, L.; Peralta, R.M.; Barbosa-Tessmann, I.P. Production, purification, and characterization of a novel galactose oxidase from Fusarium acuminatum (2007), J. Basic Microbiol., 47, 203-212.
[Isobe 2007] Isobe, K.; Kato, A.; Sasaki, Y.; Suzuki, S.; Kataoka, M.; Ogawa, J.; Iwasaki, A.; Hasegawa, J.; Shimizu, S. Purification and characterization of a novel alcohol oxidase from Paenibacillus sp. AIU 311 (2007), J. Biosci. Bioeng., 104, 124-128.
[Parikka 2015] Parikka, K.; Master, E.; Tenkanen, M. Oxidation with galactose oxidase multifunctional enzymatic catalysis (2015), J. Mol. Catal. B, 120, 47-59 .
[Paukner 2014] Paukner, R.; Staudigl, P.; Choosri, W.; Sygmund, C.; Halada, P.; Haltrich, D.; Leitner, C. Galactose oxidase from Fusarium oxysporum - expression in E. coli and P. pastoris and biochemical characterization (2014), PLoS ONE, 9, e100116 .
[Paukner 2015] Paukner, R.; Staudigl, P.; Choosri, W.; Haltrich, D.; Leitner, C. Expression, purification, and characterization of galactose oxidase of Fusarium sambucinum in E. coli (2015), Protein Expr. Purif., 108, 73-79 .
[Faria 2019] Faria, C.B.; de Castro, F.F.; Martim, D.B.; Abe, C.A.L.; Prates, K.V.; de Oliveira, M.A.S.; Barbosa-Tessmann, I.P. Production of galactose oxidase inside the Fusarium fujikuroi species complex and recombinant expression and characterization of the galactose oxidase GaoA protein from Fusarium subglutinans (2019), Mol. Biotechnol., 61, 633-649 .
[Sola 2019] Sola, K.; Gilchrist, E.J.; Ropartz, D.; Wang, L.; Feussner, I.; Mansfield, S.D.; Ralet, M.C.; Haughn, G.W. RUBY, a putative galactose oxidase, influences pectin properties and promotes cell-to-cell adhesion in the seed coat epidermis of Arabidopsis (2019), Plant Cell, 31, 809-831 .
[Sola 2021] Sola, K.; Dean, G.H.; Li, Y.; Lohmann, J.; Movahedan, M.; Gilchrist, E.J.; Adams, K.L.; Haughn, G.W. Expression patterns and functional characterisation of Arabidopsis galactose oxidase-like genes suggest specialised roles for galactose oxidases in plants (2021), Plant Cell Physiol., 62, 1927-1943 .